MIR302D (microRNA 302d)
Signalling relations curated in SPIKE. Organism: Homo sapiens.

Downstream: MIR302D inhibits (-) NR4A2. Luciferase activity assay [Tsai 2010, PMID 19885849]
Downstream: MIR302D inhibits (-) ERBB4. Luciferase activity assay [Tsai 2010, PMID 19885849]
Downstream: MIR302D inhibits (-) KLF13. Luciferase activity assay [Li 2009, PMID 19229866]
Downstream: MIR302D inhibits (-) MBNL2. Luciferase activity assay [Li 2009, PMID 19229866]
Downstream: MIR302D inhibits (-) TRPS1. Luciferase activity assay [Li 2009, PMID 19229866]